Compound: Thiocyclam
KEGG compound C11473
Also called: Evisect

Properties:
- Formula: C5H11NS3
- Exact mass: 181.0054
- Mol weight: 181.3425

Classification:
- Pesticides > Pesticides > Insecticides > Nereistoxin insecticides

Cross-references:
- CAS: 31895-21-3
- PubChem: 13643
- ChEBI: 4947
- NIKKAJI: J1.882A
